CHFR (checkpoint with forkhead and ring finger domains)
Signalling relations curated in SPIKE. Organism: Homo sapiens.

- Upstream: ATM regulates (effect not stated) CHFR by phosphorylation. Homolog of Mice gene  Chfr ID  231600 [Matsuoka 2007, PMID 17525332]
- Downstream: CHFR inhibits (-) PLK1 by ubiquitination [Gutierrez 2006, PMID 16647857]
- Interacts with: UBE2D4 (Y2H) [PMID 19549727]; UBE2L6 (Y2H) [PMID 19549727]; ZMYND10 (Y2H) [PMID 19549727]; CDK5R1 (Y2H) [PMID 18504434]; EEF1G (IP) [PMID 16169070]; BRD4 (IP) [PMID 16169070]; ITGAE (IP) [PMID 16169070]; WDR47 (IP) [PMID 16169070]; UBE2E3 (Y2H) [PMID 19549727]; UBE2E1 (Y2H) [PMID 19549727]; UBE2D1 (Y2H) [PMID 19549727]; UBE2D3 (Y2H) [PMID 19549727]; UBE2D2 (Y2H) [PMID 19549727]; GABBR1 (IP) [PMID 16169070]